Organism: Homo sapiens
Source: DisGeNet, disease

Members (2):
MAP2K2, NF1

Category: Neurofibromatosis-Noonan syndrome